Taf9 (MGI:MGI:1888697)
GO-CAM causal activity model. Organism: Mus musculus.

Annotated activities:
- Taf9 has DNA binding [PMID 18722179]
Other statements:
- Taf9 (located in nucleus) [PMID 18722179]
- Taf9 (part of transcription factor TFIID complex) [PMID 14580349]